MNXR205851: reaction in the MetaNetX namespace

Reaction: H(+) [side 1] + isoniazid [side 1] + ADP [side 1] + phosphate [side 1] = ATP [side 1] + isoniazid [side 2] + H2O [side 1]
Mass and charge balanced. Transport between compartments.
Compounds:
- H(+) (MNXM1; mnx:PROTON), H, charge 1, SMILES [H+]
- isoniazid (MNXM4018; chebi:6030), C6H7N3O, charge 0, SMILES NNC(=O)C1=CC=NC=C1
- ADP (MNXM40333; chebi:456216), C10H12N5O10P2, charge -3, SMILES NC1=NC=NC2=C1N=CN2[C@@H]1O[C@H](COP(=O)([O-])OP(=O)([O-])[O-])[C@@H](O)[C@H]1O
- phosphate (MNXM9; chebi:43474), HO4P, charge -2, SMILES [H]OP(=O)([O-])[O-]
- ATP (MNXM3; chebi:30616), C10H12N5O13P3, charge -4, SMILES NC1=NC=NC2=C1N=CN2[C@@H]1O[C@H](COP(=O)([O-])OP(=O)([O-])OP(=O)([O-])[O-])[C@@H](O)[C@H]1O
- H2O (WATER; mnx:WATER), H2O, charge 0, SMILES [H]O[H]

The same reaction in each source database:
- VMH ISNZDabc: Water [cytosol] + ATP [cytosol] + Isoniazid [extracellular] => h [cytosol] + ADP [cytosol] + hydrogenphosphate [cytosol] + Isoniazid [cytosol]
- VMH ISNZDabcpp: Water [cytosol] + ATP [cytosol] + Isoniazid [periplasm] => h [cytosol] + ADP [cytosol] + hydrogenphosphate [cytosol] + Isoniazid [cytosol]
